Organism: Homo sapiens
General function: Involved in structural constituent of ribosome
Domains: Ribosomal_L22e (PF01776)

## Associated metabolites
Heparin

## Gene Ontology
Component: cell part; macromolecular complex; intracellular; ribonucleoprotein complex; ribosome
Function: structural molecule activity; structural constituent of ribosome
Process: metabolic process; biosynthetic process; macromolecule biosynthetic process; cellular macromolecule biosynthetic process; translation

## References
PMID 14702039, PMID 15489334, PMID 16641997, PMID 1846807, PMID 8135813

Protein: 60S ribosomal protein L22 (gene RPL22, UniProt P35268, HMDBP10729, locus 1p36.31); also called EAP, EBER-associated protein, Epstein-Barr virus small RNA-associated protein, Heparin-binding protein HBp15